Left side:
- N-hexadecanoyl-sn-glycero-3-phosphoethanolamine [N-hexadecanoyl-sn-glycero-3-phosphoethanolamine(1−)]: CHEBI:85226; formula C21H43NO7P, charge -1; SMILES CCCCCCCCCCCCCCCC(=O)NCCOP(=O)([O-])OC[C@H](O)CO
- H2O [water]: CHEBI:15377; formula H2O, charge 0; SMILES O
Right side:
- N-hexadecanoylethanolamine [palmitoyl ethanolamide]: CHEBI:71464; formula C18H37NO2, charge 0; SMILES CCCCCCCCCCCCCCCC(=O)NCCO
- sn-glycerol 3-phosphate [sn-glycerol 3-phosphate(2−)]: CHEBI:57597; formula C3H7O6P, charge -2; SMILES O=P([O-])([O-])OC[C@H](O)CO
- H(+) [hydron]: CHEBI:15378; formula H, charge 1; SMILES [H+]
Reaction SMILES (left to right): CCCCCCCCCCCCCCCC(=O)NCCOP(=O)([O-])OC[C@H](O)CO.[H]O[H]>>CCCCCCCCCCCCCCCC(=O)NCCO.O=P([O-])([O-])OC[C@H](O)CO.[H+]
Status: approved, chemically balanced.

Enzymes curated in Swiss-Prot (7 proteins, 4 organisms):
- Homo sapiens (Human): GDPD1, Lysophospholipase D GDPD1 (Q8N9F7; physiological direction left-to-right; experimental; PMID:27637550); GDE1, Glycerophosphodiester phosphodiesterase 1 (Q9NZC3; physiological direction left-to-right; by similarity)
- Mus musculus (Mouse): Gdpd1, Lysophospholipase D GDPD1 (Q9CRY7; physiological direction left-to-right; experimental; PMID:25596343, PMID:27637550); Gde1, Glycerophosphodiester phosphodiesterase 1 (Q9JL56; physiological direction left-to-right; experimental; PMID:18227059, PMID:21801852, PMID:25596343)
- Bos taurus (Bovine): GDE1, Glycerophosphodiester phosphodiesterase 1 (Q3T0T0; physiological direction left-to-right; by similarity)
- Rattus norvegicus (Rat): Gdpd1, Lysophospholipase D GDPD1 (Q0VGK4; physiological direction left-to-right; by similarity); Gde1, Glycerophosphodiester phosphodiesterase 1 (Q9JL55; physiological direction left-to-right; by similarity)

Literature: PMID:25596343, PMID:27637550, PMID:18227059

These participants make up RHEA:45436: N-hexadecanoyl-sn-glycero-3-phosphoethanolamine + H2O = N-hexadecanoylethanolamine + sn-glycerol 3-phosphate + H(+)
Specific form of: N-acyl-sn-glycero-3-phosphoethanolamine + H2O = an N-acylethanolamine + sn-glycerol 3-phosphate + H(+) (RHEA:53160)
